Curated chemical-gene interactions, Comparative Toxicogenomics Database
Organism: organism not stated

The compound analog results in increased activity of protein:
- FFAR1, PPARA, PPARD, PPARG (PMID 30745416)

The compound results in increased activity of protein:
- PPARA, PPARD, PPARG (PMID 30745416)

Compound: 5-(3-methoxy-5-(4-methoxystyryl)phenoxy)-2,2-dimethylpentanoic acid (MeSH C000598659)
